Possible Homo sapiens genes, matched automatically to the figure's text: AKAP1, DOK4, SRC, FGR, FYN, YES1, WDTC1, ATP8A2, SH3BP5, MAPK8, MAPK9, MAPK10, CRK, MAPK14, MAPK1, AIMP2, GRAP2, AHSA1, POLDIP2, MAPK11, MAPK12, MAPK13, MAPK3, PRPF6

Caption: Effects of mitochondrially localized protein kinases not associated with the RISK or NO/PKG pathway on mitochondrial function of cardiomyocytes or cardiomyocyte cell lines. The figure summarizes the effects of mitochondrially localized glycogen synthase kinase C-Jun N-terminal kinase (JNK, orange), Src (yellow), p38 mitogen-activated protein kinase (p38 MAPK, red), and PTEN-induced putative kinase 1 (PINK1, pink) on the mitochondrial function of cardiomyocytes or cardiomyocyte cell lines. Arrows pointing upwards indicate an activating effect upon a cardioprotective stimulus; arrows pointing downwards indicate an inhibiting effect upon a cardioprotective stimulus; lines without an arrowhead indicate influence on mitochondrial function without cardioprotective stimulus; yellow and red dotted arrows with question marks refer to alternative localizations of p38 MAPK and Src within the matrix; for further details, see text. Created with BioRender.com. Abbreviations: I, II, II, IV, V (ATP synthase) indicate respiratory chain complexes; ADP: adenosine diphosphate; AKAP: PKA-anchoring protein; ATP: adenosine triphosphate; BKCa: Ca2+-activated potassium channel; Dok-4: downstream of kinase 4; KATP: ATP-dependent potassium channel; MPTP: mitochondrial permeability transition pore; ROS: reactive oxygen species; SAB: SH3 domain-binding protein that preferentially associates with Bruton’s tyrosine kinase; TOM: translocase of the outer membrane
Paper: Mitochondrial Kinase Signaling for Cardioprotection. Kerstin Boengler, et al. Int J Mol Sci. 2024 Apr;25(8). PMC11049936, F4
Pathway figure: Mitochondrially localized protein kinases not associated with the RISK or NO/PKG pathway on mitochondrial function of cardiomyocytes or cardiomyocyte cell lines
